Nod-like receptor (NLR) signaling pathway
Organism: Rattus norvegicus. WikiPathways WP1294.
This pathway was inferred from Homo sapiens pathway WP288(r28883)] with a 50% conversion rate.
Classified as: NOD-like receptor signaling pathway

Mammalian cells have evolved a set of specialized pattern recognition-molecules (PRMs) to detect conserved molecular motifs present on pathogens known as pathogen-associated-molecular-patterns (PAMPs). NLR proteins (alternatively named NBD-LRR or CATERPILLER) represent one subclass of PRMs that have recently attracted much attention. Their cytoplasmic location differs from the classical PRMs which are mostly membrane spanning receptors (such as the Toll-like-receptors (TLRs) or lectins) and accordingly NLRs were proposed to be activated mainly by intracellular bacterial pathogens.

Interactions:
- MDP -> Nod2 (dashed line)
- TriDAP -> Nod1 (dashed line)
- CARD is linked to CARD
- Nod1 (CARD) -> KD (CARD)
- KD (CARD) -> TAB1; TAB2 (Map3k7)
- TAB1; TAB2 (Map3k7) -> MAPK
- TAB1; TAB2 (Map3k7) -> Ephb2
- TAB1; TAB2 (Map3k7) -> Mapk8
- TAB1; TAB2 (Map3k7) -> K63-linked Ub (Chuk, Ikbkg, Ikbkb)
- K63-linked Ub (Chuk, Ikbkg, Ikbkb) -> IκBα (RelA:Cd40 complex)
- IκBα (RelA:Cd40 complex) -> degradation (dashed line)
- IκBα (RelA:Cd40 complex) -> transcription (dashed line)
- DAMPS -> NALP3 inflammasome (dashed line)
- NALP3 inflammasome -> IL-1β and IL-18 (dashed line)
- ERBB2IP (Erbin) -| Nod2 (CARD)
- Nod2 (CARD) -> KD (CARD)

Genes and proteins (9): Erbin, Chuk, Ikbkg, Rela, Mapk8, Ephb2, Map3k7, Ikbkb, Cd40

Metabolites: DAMPS, TriDAP, MDP

Diagram labels: Caspase-1; NALP3; RIP2; ASC; Inflammasome pathway
References:
- Meylan E et al. (2006) Intracellular pattern recognition receptors in the host response. Nature. PMID 16823444
- Shaw MH et al. (2008) NOD-like receptors (NLRs): bona fide intracellular microbial sensors. Curr Opin Immunol. PMID 18585455
- Fritz JH et al. (2006) Nod-like proteins in immunity, inflammation and disease. Nat Immunol. PMID 17110941
- Carneiro LA et al. (2008) Nod-like proteins in inflammation and disease. J Pathol. PMID 18161746
- Mariathasan S et al. (2007) Inflammasome adaptors and sensors: intracellular regulators of infection and inflammation. Nat Rev Immunol. PMID 17186029
- Kufer TA (2008) Signal transduction pathways used by NLR-type innate immune receptors. Mol Biosyst. PMID 18414735